4'-methoxycyclopeptin (cpd35825) in ModelSEED biochemistry

formula C18H18N2O3, charge 0, mass 310.352; SMILES COc1ccc(C[C@H]2C(=O)Nc3ccccc3C(=O)N2C)cc1; InChIKey UOYDZPKQPOLDIR-INIZCTEOSA-N

Synonyms: 4'-methoxycyclopeptine

MetaCyc CPD-18299

Formed in:
- 2 ATP + S-Adenosyl-L-methionine + Anthranilate + 4-methoxy-L-phenylalanine => 2 PPi + 2 AMP + S-Adenosyl-homocysteine + 2 H+ + 4'-methoxycyclopeptin (rxn47177, EC 6.3.2.40)
Consumed in:
- O2 + 2-Oxoglutarate + 4'-methoxycyclopeptin => H2O + CO2 + Succinate + 4'-methoxydehydrocyclopeptin (rxn41940)
- 2 O2 + 2 2-Oxoglutarate + 4'-methoxycyclopeptin => H2O + 2 CO2 + 2 Succinate + (-)-4'-methoxycyclopenin (rxn58809)